Compound: 11-Undecanolactone
KEGG compound C13823

## Properties
* Formula: C11H20O2
* Exact mass: 184.1463
* Mol weight: 184.2753

## Classification
* Lipids > FA  Fatty acyls > FA07 Fatty esters > FA0704 Lactones

## Cross-references
* PubChem: 854068
* ChEBI: 34136
* LIPIDMAPS: LMFA07040001
* 3DMET: B04593
* NIKKAJI: J203.123J
